Lemzoparlimab (USAN/INN)
KEGG drug D12385

Properties:
- Formula: C6444H10042N1732O2019S46
- Exact mass: 145466.3510
- Mol weight: 145556.16
- Type: Peptide Monoclonal antibody
- Sequence: (Heavy chain) EVQLVESGGG LVKPGGSLRL SCAASGLTFE RAWMNWVRQA PGKGLEWVGR IKRKTDGETT DYAAPVKGRF SISRDDSKNT LYLQMNSLKT EDTAVYYCAG SNRAFDIWGQ GTMVTVSSAS TKGPSVFPLA PCSRSTSEST AALGCLVKDY FPEPVTVSWN SGALTSGVHT FPAVLQSSGL YSLSSVVTVP SSSLGTKTYT CNVDHKPSNT KVDKRVESKY GPPCPPCPAP EFLGGPSVFL FPPKPKDTLM ISRTPEVTCV VVDVSQEDPE VQFNWYVDGV EVHNAKTKPR EEQFNSTYRV VSVLTVLHQD WLNGKEYKCK VSNKGLPSSI EKTISKAKGQ PREPQVYTLP PSQEEMTKNQ VSLTCLVKGF YPSDIAVEWE SNGQPENNYK TTPPVLDSDG SFFLYSRLTV DKSRWQEGNV FSCSVMHEAL HNHYTQKSLS LSLGK (Light chain) DIVMTQSPDS LAVSLGERAT INCKSSQSVL YAGNNRNYLA WYQQKPGQPP KLLINQASTR ASGVPDRFSG SGSGTEFTLI ISSLQAEDVA IYYCQQYYTP PLAFGGGTKL EIKRTVAAPS VFIFPPSDEQ LKSGTASVVC LLNNFYPREA KVQWKVDNAL QSGNSQESVT EQDSKDSTYS LSSTLTLSKA DYEKHKVYAC EVTHQGLSSP VTKSFNRGEC (Disulfide bridge: H22-H98, H132-L220, H145-H201, H224-H'224, H227-H'227, H259-H319, H365-H423, H'22-H'98, H'132-L'220, H'145-H'201 H'259-H'319, H'365-H'423, L23-L94, L140-L200, L'23-L'94, L'140-L'200)

Efficacy:
- Antineoplastic, Anti-CD47 antibody

Targets:
- CD47

Pathways of the targets:
- ECM-receptor interaction (hsa04512)

Classification:
- Target-based classification of drugs > Cell surface molecules and ligands > Other cell surface molecules > CD molecules > CD47

Cross-references:
- CAS: 2377483-71-9
- PubChem: 497620798
- » Japanese version   » Back
